Relations of Homo sapiens FMR1 in PhosphoSitePlus, through Pathway Commons

FMR1 has its phosphorylation controlled by CSNK2A1 [PMID 12446764, 16922515, 17376973, 22080836, 23312004, 23749302 and 6 more]; RPS6KB1 [PMID 12446764, 16922515, 17376973, 22080836, 23312004, 23749302 and 6 more].